CD93: pathway-derived functional interactions
Reactome functional interaction network. Organism: Homo sapiens.

- CD93 is acted on by [expression control] GATA2.